Diisoheptadecanoylphosphatidylserine (cpd15689) in ModelSEED biochemistry

formula C40H76NO10P, charge -2, mass 761.0

Formed in:
- L-Serine + CDP-1,2-diisoheptadecanoylglycerol <=> CMP + 2 H+ + Diisoheptadecanoylphosphatidylserine (rxn10226, EC 2.7.8.8)
Consumed in:
- 2 H+ + Diisoheptadecanoylphosphatidylserine <=> CO2 + Diisoheptadecanoylphosphatidylethanolamine (rxn10232, EC 4.1.1.65)